ZNF213-AS1 (Homo sapiens): relations recorded in Comparative Toxicogenomics Database

ZNF213-AS1 is affected by 17beta-estradiol [PMID 31614463]; gold molecular entity [PMID 34973136]; silicon dioxide [PMID 25351596].